# bglGFB

Organism: Escherichia coli K-12 MG1655
Source: RegulonDB 14.5
Location: 3902289-3906567, reverse strand
Promoter sequences: the transcription start is the capital letter

Genes in order:
1. bglG (b3723): transcriptional antiterminator BglG
2. bglF (b3722): β-glucoside specific PTS enzyme II / BglG kinase / BglG phosphatase
3. bglB (b3721): 6-phospho-β-glucosidase B

Transcription units:
- bglG, from promoter bglGp1, start -130 from bglG, sequence ggtcatatttttatcaatagcgcattgctattttctctgcacgcaattaaattaatttccGaacctggatgttcgttataa; activated by LeuO, CRP-cyclic-AMP, RcsB-BglJ; repressed by H-NS, Fis, StpA; ends at a mapped terminator. Weak evidence, PMID 3025456, 3034860.
- bglG, from promoter bglGp2, start -150 from bglG, sequence aagttaataactgcgagcatggtcatatttttatcaatagcgcattgctattttctctgcAcgcaattaaattaatttccg; activated by CRP-cyclic-AMP, RcsB-BglJ; ends at a mapped terminator. Weak evidence, PMID 24335284, 3034860.
- bglG, bglF, bglB, from promoter bglGp1, start -130 from bglG, sequence ggtcatatttttatcaatagcgcattgctattttctctgcacgcaattaaattaatttccGaacctggatgttcgttataa; activated by LeuO, CRP-cyclic-AMP, RcsB-BglJ; repressed by H-NS, Fis, StpA; ends at a mapped terminator. Strong evidence, PMID 10792463, 12081976, 1452042, 3034860, 5335892, 5335893, 7984093, 31540875, 11426055, 1382312, 2195546, 18245262, 10369677, 6270569, 8725214, 1698125, 3025456, 12177351, 10760165, 3301003, 9422614, 10200263, 36420159, 35163427, 38666260, 2673534, 2200123, 12771379, 2846278, 15769463, 1311089, 9473058.
